meleagrin biosynthesis

Organisms with evidence: Penicillium chrysogenum
Source: MetaCyc
The source copy stores no step order; order and directions below are inferred from shared metabolites.

Identifier: PWY-7607
Pathway class: Alkaloid Biosynthesis
Part of: superpathway of roquefortine, meleagrin and neoxaline biosynthesis
Expected taxonomic range: Fungi

Steps:
1. roquefortine C + a reduced [NADPH-hemoprotein reductase] + oxygen => N1-hydroxy-roquefortine C + an oxidized [NADPH-hemoprotein reductase] + H2O (EC 1.14.14.-; RXN-16141)
   enzyme: roquefortine C monooxygenase, gene not recorded (protein roquefortine monooxygenase)
   enzyme: roquefortine C monooxygenase [Penicillium chrysogenum], encoded by roqM
2. N1-hydroxy-roquefortine C + a reduced [NADPH-hemoprotein reductase] + oxygen => roquefortine L + an oxidized [NADPH-hemoprotein reductase] + 2 H2O (EC 1.14.14.-; RXN-16142)
   enzyme: N1-hydroxy-roquefortine C monooxygenase, gene not recorded (protein roquefortine monooxygenase)
   enzyme: N1-hydroxy-roquefortine C monooxygenase [Penicillium chrysogenum], encoded by roqM
3. roquefortine L + a reduced [NADPH-hemoprotein reductase] + oxygen => glandicoline B + an oxidized [NADPH-hemoprotein reductase] + H2O (EC 1.14.14.-; RXN-16143)
   enzyme: roquefortine L monooxygenase, gene not recorded (protein cytochrome P450 glandicoline/roquefortine monooxygenase)
   enzyme: roquefortine L monooxygenase [Penicillium chrysogenum], encoded by roqO
4. roquefortine C + 2 oxygen + 2 reduced [NADPH-hemoprotein reductase] => glandicoline A + 3 H2O + 2 oxidized [NADPH-hemoprotein reductase] (EC 1.14.14.-; RXN-16140)
   enzyme: roquefortine C monooxygenase, gene not recorded (protein roquefortine monooxygenase)
   enzyme: roquefortine C monooxygenase [Penicillium chrysogenum], encoded by roqM
5. glandicoline A + a reduced [NADPH-hemoprotein reductase] + oxygen => glandicoline B + an oxidized [NADPH-hemoprotein reductase] + H2O (EC 1.14.14.-; RXN-16144)
   enzyme: glandicoline A monooxygenase, gene not recorded (protein cytochrome P450 glandicoline/roquefortine monooxygenase)
   enzyme: glandicoline A monooxygenase [Penicillium chrysogenum], encoded by roqO
6. S-adenosyl-L-methionine + glandicoline B => meleagrin + S-adenosyl-L-homocysteine + H+ (EC 2.1.1.-; RXN-16145)
   enzyme: glandicoline B O-methyltransferase, gene not recorded (protein roquefortine/glandicoline O- methyltransferase)
   enzyme: glandicoline B O-methyltransferase [Penicillium chrysogenum], encoded by roqN
   follows step 3

Genes (3): roqM, roqO, roqN
